(3R)-hydroxydodecanoyl-[ACP] (cpd43277) in ModelSEED biochemistry

Formed in:
- NADPH + H+ + 3-oxododecanoyl-acp <=> NADP + (3R)-hydroxydodecanoyl-[ACP] (rxn51453)
Consumed in:
- (3R)-hydroxydodecanoyl-[ACP] <=> H2O + (2E)-Dodecenoyl-[acp] (rxn51454)